Pathway: N(7)-methylguanine-tRNA biosynthesis
Organism: Streptococcus pneumoniae serotype 4 (strain ATCC BAA-334 / TIGR4)

Class: tRNA modification

Member: tRNA (guanine-N(7)-)-methyltransferase, gene trmB (SP_0550), UniProt P67506, EC 2.1.1.33
  guanosine(46) in tRNA + S-adenosyl-L-methionine = N(7)-methylguanosine(46) in tRNA + S-adenosyl-L-homocysteine [RHEA:42708]
  Evidence for the pathway: by sequence model
